Ccdc51 (MGI:MGI:1913908)
GO-CAM causal activity model. Organism: Mus musculus.

Other statements:
- Ccdc51 (located in mitochondrion) [high throughput direct assay: PMID 18614015]